teferrol
Homo sapiens, Comparative Toxicogenomics Database, MeSH C013276

Effects on cell and tissue processes:
- teferrol results in increased metal ion homeostasis, in Blood (PMID 24315962)
- [teferrol results in increased metal ion homeostasis] which results in decreased abundance of Lead, in Blood (PMID 24315962)
- [teferrol results in increased metal ion homeostasis] which results in increased abundance of Iron, in Blood (PMID 24315962)
